Mtag2
Organism: Mus musculus

Ligands in cell-cell communication lists:
Col2a1 (Collagen alpha-1(II) chain): listed by Cain 2020
Col3a1 (Collagen alpha-1(III) chain): listed by Cain 2020
Col9a1 (Collagen alpha-1(IX) chain): listed by Cain 2020
Col9a2 (Collagen alpha-2(IX) chain): listed by Cain 2020
Col9a3: listed by Cain 2020
Fn1 (Fibronectin): listed by Cain 2020